A KEGG ortholog group

[Functional classification]
KEGG Orthology (KO) > Not Included in Pathway or Brite > Unclassified: metabolism > Enzymes with EC numbers
Enzymes > 7. Translocases > 7.2  Catalysing the translocation of inorganic cations > 7.2.2  Linked to the hydrolysis of a nucleoside triphosphate > 7.2.2.21  this ortholog

The ortholog described above: Cd2+-exporting ATPase
KEGG ortholog K01532
Symbol: PCA1, CAD2
EC: 7.2.2.21

[Genes in model organisms]
Saccharomyces cerevisiae (budding yeast): PCA1

[Cross-references]
COG: COG2217
GO: 0008551
TC: 3.A.3.5.14

[References]
Adle DJ et al. A cadmium-transporting P1B-type ATPase in yeast Saccharomyces cerevisiae. J Biol Chem 282:947-55 (2007) doi:10.1074/jbc.M609535200
Rad MR et al. A putative P-type Cu(2+)-transporting ATPase gene on chromosome II of Saccharomyces cerevisiae. Yeast 10:1217-25 (1994) PMID:7754711
